MNXR117629: reaction in the MetaNetX namespace

Reaction: a metarhodopsin II + H(+) + H2O = all-trans-retinal + an apo-rhodopsin Rh1
Mass and charge balanced.
Compounds:
- a metarhodopsin II (MNXM12240; metacycM:Metarhodopsins-II), C26H38N2O2*2, charge 0, SMILES [*]N[C@@H](CCCC/N=C/C=C(C)/C=C/C=C(C)/C=C/C1=C(C)CCCC1(C)C)C(=O)O[*]
- H(+) (MNXM1; mnx:PROTON), H, charge 1, SMILES [H+]
- H2O (WATER; mnx:WATER), H2O, charge 0, SMILES [H]O[H]
- all-trans-retinal (MNXM1364167; chebi:17898), C20H28O, charge 0, SMILES CC1=C(/C=C/C(C)=C/C=C/C(C)=C/C=O)C(C)(C)CCC1
- an apo-rhodopsin Rh1 (MNXM726497; metacycM:Apo-Rhodopsin-Rh1), C6H13N2O2*2, charge 1, SMILES [*]N[C@@H](CCCC[NH3+])C(=O)O[*]

The same reaction in each source database:
- MetaCyc RXN-12553: a metarhodopsin II + H2O + H+ => an apo-rhodopsin + all-trans-retinal
